Lipopeptides
Rattus norvegicus, Comparative Toxicogenomics Database, MeSH D055666

Effects on cell and tissue processes:
- Lipopeptides results in decreased positive regulation of blood coagulation, in Blood (PMID 25912554)
